Pathway figure: SHEDDING NEW LIGHT ON NEURODEGENERATIVE DISEASES THROUGH THE MAMMALIAN TARGET OF RAPAMYCIN
Paper: SHEDDING NEW LIGHT ON NEURODEGENERATIVE DISEASES THROUGH THE MAMMALIAN TARGET OF RAPAMYCIN. Zhao Zhong Chong, et al. Prog Neurobiol. ;99(2):128-148. PMC3479314, Figure 1
Candidate Homo sapiens genes, from OCR of the figure and alias matching: TSC1, TSC2, RHEB, MLST8, MTOR, DEPTOR

Caption: Growth factors or cytokines can stimulate phosphoinositide-3-kinase (PI 3-K) and the activation of Akt. Once activated, Akt can phosphorylate tuberous sclerosis complex-2 (TSC2) on serine939 (S939), serine981(S981), and threonine1462 (T1462), resulting in the disruption of its interaction with TSC1, the loss of its ability to convert of Ras homologue enriched in brain active form (Rheb-GTP) to the inactive form (Rheb-GDP), and the subsequent activation of mTORC1. Akt also can activate IκB kinase-β (IKKβ) to phosphorylate TSC1 on serine487 (S487) and serine511 (S511) leading to the inhibition of the TSC1/TSC2 complex and activation of mTORC1. In the pathway involving extracellular signal related kinase (ERK), ERK is activated following Ras activation of mitogen activated kinase/ERK kinase (MEK) and phosphorylates TSC2 on serine644 (S664). Nutrient deficiency reduces cellular ATP levels and stimulates AMP activated protein kinase (AMPK) that can phosphorylate TSC2 on serine1345 (S1345) promoting its GTPase activating protein activity and turning Rheb-GTP into Rheb-GDP. As a result, mTORC1 activity is inhibited. AMPK also can increase the expression of transcriptional regulation of DNA damage response 1 (REDD1), releasing TSC2 from the binding to protein 14-3-3 and inhibit mTORC1 activity. The tumor suppressor liver kinase B1 (LKB1) can activate AMPK through phosphorylation under conditions of cellular energy deficiency. In addition, the tumor suppressor p53 has been demonstrated to activate AMPK under oxidative and genotoxic stress through its two target genes, sestrin 1 and sestrin 2. The glycoprotein Wnt phosphorylates glycogen synthase-3β (GSK-3β) resulting in the loss of the ability of GSK-3β to phosphorylate TSC2 on serine1337 (S1337) and serine1341 (S1341). Upon activation, mTORC1 phosphorylates its two major downstream targets p70 ribosome S6 kinase (p70S6K) and eukaryotic initiation factor 4E-binding protein 1 (4EBP1). (p = phosphorylation).
